Relations of Homo sapiens TIMM23 in Comparative Toxicogenomics Database, through Pathway Commons
Pathway Commons computed the links between genes from records about chemicals. Many just mean that two genes share a chemical or a treatment in the cited papers.

TIMM23 has its state changed by AQP7 [PMID 11972053, 24315374]; AQP9 [PMID 11972053, 19341753, 24315374]; AS3MT [PMID 24315374, 28537708]; CTSL [PMID 23968587, 24315374]; GSTO1 [PMID 16930657, 24315374]; PNP [PMID 12928150, 19248796, 24315374]; SLCO1B1 [PMID 16479312, 24315374]; YME1L1 [PMID 24315374].
TIMM23 is affected by 4-hydroxyphenyl retinamide [PMID 16570282]; 5-aza-2'-deoxycytidine [PMID 23300844]; CCCP [PMID 29371327]; CGP 52608 [PMID 28238834]; Lactic Acid [PMID 30851411]; Resveratrol [PMID 18089832, 23557933]; afimoxifene [PMID 21233418]; aflatoxin B1 [PMID 27153756]; arsenite(3-) [PMID 24315374]; atrazine [PMID 22378314]; bisphenol A [PMID 29275510, 34947998]; cadmium atom [PMID 24376830]; chlorpyrifos [PMID 26070385]; cisplatin [PMID 23300844]; cobalt dichloride [PMID 19376846]; cyclosporin A [PMID 22147139]; dioxygen [PMID 24236059]; estrogen [PMID 21233418]; hydrogen peroxide [PMID 20044591]; isobutanol [PMID 29432896]; isotretinoin [PMID 20436886]; ivermectin [PMID 32959892]; menadione [PMID 20044591]; perfluorooctanoic acid [PMID 26879310]; piroxicam [PMID 21858171].
TIMM23 is affected by sodium arsenite [PMID 28595984, 34032870]; thapsigargin [PMID 22378314]; valproic acid [PMID 23179753].
TIMM23 is in a complex with RORA; TIMM17A [PMID 8893850, 10339406, 14681455, 24315374, 32074073].